Organism: Vibrio vulnificus (strain YJ016)

Regulator: HTH-type transcriptional regulator BetI, gene betI (VVA0506), UniProt Q7MF14
  Function: Repressor involved in the biosynthesis of the osmoprotectant glycine betaine. It represses transcription of the choline transporter BetT and the genes of BetAB involved in the synthesis of glycine betaine (By similarity).

Sub-pathway: betaine aldehyde from choline (cytochrome c reductase route)
Step 1 of 1: Oxygen-dependent choline dehydrogenase, gene betA (VVA0508), UniProt Q7MF12, EC 1.1.99.1, 1.2.1.8
  choline + A = betaine aldehyde + AH2 [RHEA:17433]
  betaine aldehyde + NAD(+) + H2O = glycine betaine + NADH + 2 H(+) [RHEA:15305]
  Cofactors: FAD
  Function: Involved in the biosynthesis of the osmoprotectant glycine betaine. Catalyzes the oxidation of choline to betaine aldehyde and betaine aldehyde to glycine betaine at the same rate.
  Evidence for the pathway: by sequence model

Sub-pathway: betaine from betaine aldehyde
Step 1 of 1: Betaine aldehyde dehydrogenase, gene betB (VVA0507), UniProt Q7MF13, EC 1.2.1.8
  betaine aldehyde + NAD(+) + H2O => glycine betaine + NADH + 2 H(+) [RHEA:15305]
  Cofactors: K(+)
  Function: Involved in the biosynthesis of the osmoprotectant glycine betaine. Catalyzes the irreversible oxidation of betaine aldehyde to the corresponding acid.
  Evidence for the pathway: by sequence model

Pathway: betaine biosynthesis via choline pathway (amine and polyamine biosynthesis) in Vibrio vulnificus (strain YJ016).
